SynGO synapse annotation of Cnksr2
GO-CAM causal activity model. Organism: Rattus norvegicus.
Rationale: Figure 1d-f: immunofluorescence imaging of CNK2 (gene CNKSR2) in cultured primary rat hippocampal neurons at DIV21 showed localization to dendritic spines. Double-labeling showed CNK2 co-localized with PSD-95 (DLG4) and staining was adjacent to presynaptic marker protein synapsin-1 (SYN1). Based on the high quality imaging and because loss of CNK2 reduced PSD size (Fig. 2) and expression of a CNK2 variant that does not bind to the membrane affected PSD morphology (Fig. 3), this protein was annotated as PSD localized. This protein was annotated as "extrinsic to the membrane" based on its attachment to the phospholipid membrane via the PH domain and the C-terminal stretch of the PH domain. Authors confirmed this using a EGFP-tagged CNK2 deletion construct that lacks the C-terminal region including the PH domain (Figure S2).. Experimental description: Results: "From immunofluorescence experiments on cultured primary rat hippocampal neurons at DIV21 we could see that endogenous CNK2 is enriched at postsynaptic sites in dendritic spines" antibodies: anti-CNK2 (guinea pig, Eurogentec, custom-made) anti-CNK2 (rabbit, Sigma/Atlas, HPA 001502) "As the commercially available antibodies did not meet expectations, we produced a custom-made antibody against all known CNK2 isoforms." "The custom-made CNK2 antibody used in this study was produced by Eurogentec. It was raised in guinea pig against a KHL-conjugated peptide representing CNK2 amino-acids 727-741 and affinity matrix purified. The peptide sequence selected is present an all known CNK2 isoforms." Cnk2A (Accession number: NM_177751.3) was amplified from cDNA generated from mouse brain. The pEGFP-C1-Cnk2 construct used in this study (Cnk2B, Accession number: NM_001374835.1) was cloned from the Cnk2A cDNA using the primers Cnk2-SalI-fw (aagtcgacatggctctgataatggaaccgg) and Cnk2-BamHI-rv (ttggatccttagcttttctctccaac). We annotate the uniprot accession for the rat protein as it was endogenously targeted with (isoform unspecific) antibodies in Figure 1c. But could also have annotated the mouse protein which was overexpressed in Figure 1d (authors refer to NM_001374835 for the pEGFP-C1-Cnk2 construct, which is a mouse sequence).
Gene products: Cnksr2

Annotated activities:
1. activity of Cnksr2 [RNAi, cell-based assay, confocal microscopy, immunodetection assay, over expression analysis: PMID 32235845]
   occurs in: extrinsic component of postsynaptic density membrane (part of glutamatergic synapse (part of hippocampal formation)) [PMID 32235845]